keto mycolate (2 cyclopropanated rings) (cpd15968) in ModelSEED biochemistry

formula C86H167O3, charge -1, mass 1247.0

BiGG kmycolate

Formed in:
- 2 H2O + carboxy hexacosanoyl-CoA + cyclopropanated keto-meroacid AMP (2 cyclopropane rings) <=> CoA + CO2 + AMP + 2 H+ + keto mycolate (2 cyclopropanated rings) (rxn10637)
Consumed in:
- keto mycolate (2 cyclopropanated rings) <=> mycolate compounds (all) (rxn10642)
- 2 H+ + TRHL + keto mycolate (2 cyclopropanated rings) + mycolate (2 cyclopropanated rings) <=> 2 H2O + trehalose dimycolate (alpha mycolate+methoxymycolate) (rxn10758)
- keto mycolate (2 cyclopropanated rings) + M_Polyprenyl_mannose <=> H+ + M_PPM_keto_mycolate__2_cyclopropanated_rings (rxn11363)